Curated chemical-gene interactions, Comparative Toxicogenomics Database
Organism: Mus musculus

The compound results in decreased expression of protein:
- Dct, Gpnmb, Tyr, Tyrp1 (PMID 29621941)
- Mitf (PMID 25584612)

The compound results in decreased expression of mRNA:
- Dct, Mitf, Tyr, Tyrp1 (PMID 29621941)

The compound affects the activity of protein:
- Ahr, Ar (PMID 18294747)

The compound results in increased expression of mRNA:
- Bscl2, Srxn1 (PMID 22003191)

The compound analog results in decreased expression of protein:
- Id1 (PMID 24910342)

The compound analog results in increased expression of protein:
- Id2 (PMID 24910342)

The compound results in decreased activity of protein:
- Tyr (PMID 29621941)

Interactions in context:
- the compound inhibits the reaction [[APC protein affects the susceptibility to Dextran Sulfate] which results in increased phosphorylation of AKT1 protein] (PMID 26262998)
- the compound inhibits the reaction [[APC protein affects the susceptibility to Dextran Sulfate] which affects the activity of MPO protein] (PMID 26262998)
- the compound inhibits the reaction [[APC protein affects the susceptibility to Dextran Sulfate] which results in increased chemical synthesis of PTEN protein modified form] (PMID 26262998)
- [the compound co-treated with Cycloheximide] results in increased expression of TYR protein (PMID 29621941)
- the compound results in decreased expression of and results in decreased activity of TYR protein (PMID 25584612)
- SB 203580 inhibits the reaction [[the compound co-treated with Cycloheximide] results in increased expression of TYR protein] (PMID 29621941)
- SB 203580 inhibits the reaction [the compound results in decreased activity of TYR protein] (PMID 29621941)

Effects on cell and tissue processes:
- the compound results in decreased cAMP-dependent protein kinase activity, in Melanocytes, Cell Line, Tumor (PMID 29621941, 30849679)
- the compound affects cAMP metabolic process, in Melanocytes, Cell Line, Tumor (PMID 29621941)
- [the compound affects cAMP metabolic process] which results in decreased abundance of Cyclic AMP, in Melanocytes, Cell Line, Tumor (PMID 29621941)
- alpha-Tocopherol inhibits the reaction [the compound analog results in decreased cellular metabolic process], in Mammary Glands, Animal, Cell Line, Tumor (PMID 24910342)
- [the compound analog co-treated with Rimonabant] results in decreased cellular metabolic process, in Mammary Glands, Animal, Cell Line, Tumor (PMID 24910342)
- the compound analog results in decreased cellular metabolic process, in Mammary Glands, Animal, Cell Line, Tumor (PMID 24910342)
- the compound results in decreased cellular metabolic process, in Melanocytes, Cell Line, Tumor (PMID 25584612)
- SR 144528 inhibits the reaction [the compound analog results in decreased cellular metabolic process], in Mammary Glands, Animal, Cell Line, Tumor (PMID 24910342)
- the compound inhibits the reaction [[APC protein affects the susceptibility to Dextran Sulfate] which affects detection of tumor cell], in Colon (PMID 26262998)
- the compound affects melanin biosynthetic process, in Melanocytes, Cell Line, Tumor (PMID 25584612, 29621941, 30849679)
- [the compound affects melanin biosynthetic process] which results in decreased abundance of Melanins, in Melanocytes, Cell Line, Tumor (PMID 25584612, 29621941, 30849679)
- SB 203580 inhibits the reaction [[the compound affects melanin biosynthetic process] which results in decreased abundance of Melanins], in Melanocytes, Cell Line, Tumor (PMID 29621941)

Compound: resorcinol (MeSH C031389)
